Gonadotropins
Mus musculus, Comparative Toxicogenomics Database, MeSH D006062

Gonadotropins results in increased expression of mRNA:
- Naip1 (PMID 10471469)

Gonadotropins results in decreased expression of protein:
- Sumo1 (PMID 14500579)

Interactions in context:
- Pentobarbital inhibits the reaction [Gonadotropins results in decreased expression of SUMO1 protein] (PMID 14500579)
